A biosynthetic gene cluster
Organism: Streptomyces cirratus (NCBI taxon 68187)
Biosynthetic class: NRPS, Type I; ribosomal, RiPP
Locus: AB896796.1
Annotation: completeness unknown, quality questionable.

Genes, in cluster order
pgm1 (BAP82647.1; 439 aa, - strand): peptide ligase. predicted role: biosynthetic; domains pgm1
pgm2 (BAP82648.1; 38 aa, + strand): hypothetical protein
pgm3 (BAP82649.1; 656 aa, + strand): radical SAM domain containing protein. predicted role: biosynthetic, additional; domains TIGR03975, PF04055
pgm4 (BAP82650.1; 385 aa, + strand): C-methyltransferase. predicted role: biosynthetic, additional
pgm5 (BAP82651.1; 585 aa, + strand): ABC transporter. predicted role: transport
pgm6 (BAP82652.1; 607 aa, + strand): ABC transporter. predicted role: transport
pgm7 (BAP82653.1; 441 aa, - strand): cytochrome P450. predicted role: biosynthetic, additional; domains p450
pgm8 (BAP82654.1; 436 aa, - strand): aminotransferase. predicted role: biosynthetic, additional; domain order Aminotran_1_2
pgm9 (BAP82655.1; 445 aa, - strand): enoyl-CoA hydratase like protein. predicted role: biosynthetic, additional; domain order ECH
pgm10 (BAP82656.1; 278 aa, - strand): enoyl-CoA hydratase like protein. domain order ECH
pgm11 (BAP82657.1; 353 aa, - strand): chalcone and stilbene synthase like protein. predicted role: biosynthetic; domains Chal_sti_synt_N, Chal_sti_synt_C
pgm12 (BAP82658.1; 427 aa, - strand): amidinotransferase. predicted role: biosynthetic; domains pgm_amidino
pgm13 (BAP82659.1; 746 aa, - strand): hypothetical protein
pgm14 (BAP82660.1; 1159 aa, - strand): peptidase
pgm15 (BAP82661.1; 319 aa, + strand): transcriptional regulator. predicted role: regulatory
pgm16 (BAP82662.1; 123 aa, - strand): hypothetical protein
pgm17 (BAP82663.1; 118 aa, - strand): hypothetical protein
pgm18 (BAP82664.1; 427 aa, - strand): permease. predicted role: transport
pgm19 (BAP82665.1; 441 aa, - strand): non-ribosomal peptide synthetase C-domain containing protein. predicted role: biosynthetic, additional; domain order Condensation_LCL
pgm20 (BAP82666.1; 81 aa, - strand): non-ribosomal peptide synthetase T-domain containing protein. predicted role: biosynthetic, additional; domain order PCP
pgm21 (BAP82667.1; 649 aa, - strand): non-ribosomal peptide synthetase A-domain containing protein. predicted role: biosynthetic, additional; domain order AMP-binding

References: PMID 25402768

This cluster makes pheganomycin (MIBiG BGC0001148).

Compounds
pheganomycin: C26H42N8O9, 610.3075 Da; SMILES CC(C)(C)[C@@H](C(=O)N[C@@H](CCCCN)C(=O)O)NC(=O)[C@H](CC(=O)N)NC(=O)[C@H](C1=CC(=C(C(=C1)O)CO)O)N=C(N)N; bioactivity: antibacterial; database ids pubchem:101876632